MNXR194187: reaction in the MetaNetX namespace

Reaction: (13Z)-docosenoyl-CoA + sphinganine = H(+) + N-(13Z-docosenoyl)-sphinganine + CoA
Mass and charge balanced.
Compounds:
- (13Z)-docosenoyl-CoA (MNXM1103851; chebi:74068), C43H72N7O17P3S, charge -4, SMILES CCCCCCCC/C=C\CCCCCCCCCCCC(=O)SCCNC(=O)CCNC(=O)[C@H](O)C(C)(C)COP(=O)([O-])OP(=O)([O-])OC[C@H]1O[C@@H](N2C=NC3=C2N=CN=C3N)[C@H](O)[C@@H]1OP(=O)([O-])[O-]
- sphinganine (MNXM733692; chebi:57817), C18H40NO2, charge 1, SMILES CCCCCCCCCCCCCCC[C@@H](O)[C@@H]([NH3+])CO
- H(+) (MNXM1; mnx:PROTON), H, charge 1, SMILES [H+]
- N-(13Z-docosenoyl)-sphinganine (MNXM46089; chebi:149661), C40H79NO3, charge 0, SMILES CCCCCCCC/C=C\CCCCCCCCCCCC(=O)N[C@@H](CO)[C@H](O)CCCCCCCCCCCCCCC
- CoA (MNXM727276; chebi:57287), C21H32N7O16P3S, charge -4, SMILES CC(C)(COP(=O)([O-])OP(=O)([O-])OC[C@H]1O[C@@H](N2C=NC3=C2N=CN=C3N)[C@H](O)[C@@H]1OP(=O)([O-])[O-])[C@@H](O)C(=O)NCCC(=O)NCCS

The same reaction in each source database:
- Rhea 64048: (13Z)-docosenoyl-CoA + sphinganine = N-(13Z-docosenoyl)-sphinganine + CoA + H(+)
